An enzyme

[Reaction]
* (7,8-dihydropterin-6-yl)methyl diphosphate + 4-aminobenzoate = diphosphate + 7,8-dihydropteroate

[Reactions in KEGG]
* 6-(Hydroxymethyl)-7,8-dihydropterin + 4-Aminobenzoate <=> Dihydropteroate + H2O (R03066)
* 6-Hydroxymethyl-7,8-dihydropterin diphosphate + 4-Aminobenzoate <=> Diphosphate + Dihydropteroate (R03067)

[Substrates]
* (7,8-dihydropterin-6-yl)methyl diphosphate; 4-aminobenzoate

[Products]
* diphosphate; 7,8-dihydropteroate

[Pathways]
* Folate biosynthesis (map00790)
* Metabolic pathways (map01100)

This enzyme is dihydropteroate synthase.
EC 2.5.1.15
Class: Transferases > Transferring alkyl or aryl groups, other than methyl groups > Transferring alkyl or aryl groups, other than methyl groups (only sub-subclass identified to date)
Systematic name: (7,8-dihydropterin-6-yl)methyl-diphosphate:4-aminobenzoate 2-amino-4-hydroxy-7,8-dihydropteridine-6-methenyltransferase
Also called: dihydropteroate pyrophosphorylase; DHPS; 7,8-dihydropteroate synthase; 7,8-dihydropteroate synthetase; 7,8-dihydropteroic acid synthetase; dihydropteroate synthetase; dihydropteroic synthetase; 2-amino-4-hydroxy-6-hydroxymethyl-7,8-dihydropteridine-diphosphate:4-aminobenzoate 2-amino-4-hydroxydihydropteridine-6-methenyltransferase; (2-amino-4-hydroxy-7,8-dihydropteridin-6-yl)methyl-diphosphate:4-aminobenzoate 2-amino-4-hydroxydihydropteridine-6-methenyltransferase

[Comment]
* The enzyme participates in the biosynthetic pathways for folate (in bacteria, plants and fungi) and methanopterin (in archaea). The enzyme exists in varying types of multifunctional proteins in different organisms. The enzyme from the plant Arabidopsis thaliana also harbors the activity of EC 2.7.6.3, 2-amino-4-hydroxy-6-hydroxymethyldihydropteridine diphosphokinase [4], while the enzyme from yeast Saccharomyces cerevisiae is trifunctional with the two above mentioned activities as well as EC 4.1.2.25, dihydroneopterin aldolase [3].

[Orthologs]
* dihydropteroate synthase type 1 (sul1, K18974)
* dihydroneopterin aldolase / 2-amino-4-hydroxy-6-hydroxymethyldihydropteridine diphosphokinase / dihydropteroate synthase (FOL1, K13939): budding yeast FOL1
* dihydropteroate synthase (folP, K00796): E. coli folP
* dihydropteroate synthase type 3 (sul3, K18825)
* dihydropteroate synthase type 2 (sul2, K18824)
* dihydrofolate synthase / dihydropteroate synthase (folCP, K24102)
* 2-amino-4-hydroxy-6-hydroxymethyldihydropteridine diphosphokinase / dihydropteroate synthase (folKP, K13941): Arabidopsis AT1G69190, AT4G30000

[History]
* EC 2.5.1.15 created 1972, modified 2015

[References]
* Richey DP and Brown GM. The biosynthesis of folic acid. IX. Purification and properties of the enzymes required for the formation of dihydropteroic acid. J Biol Chem 244:1582-92 (1969) PMID:4304228
* Shiota T et al. The enzymatic synthesis of hydroxymethyldihydropteridine pyrophosphate and dihydrofolate. Biochemistry 8:5022-8 (1969) PMID:4312465
* Guldener U et al. Characterization of the Saccharomyces cerevisiae Fol1 protein: starvation for C1 carrier induces pseudohyphal growth. Mol Biol Cell 15:3811-28 (2004) PMID:15169867
* Storozhenko S et al. Cytosolic hydroxymethyldihydropterin pyrophosphokinase/dihydropteroate synthase from Arabidopsis thaliana: a specific role in early development and stress response. J Biol Chem 282:10749-61 (2007) PMID:17289662
